Mir10a (MGI:MGI:3619064)
Organism: Mus musculus
Type: Gene Ontology causal activity model

Annotated activities:
- Mir10a acts causally upstream of or within miRNA-mediated post-transcriptional gene silencing (occurs in trunk mesenchyme) [direct assay: PMID 15361871]
- Mir10a acts causally upstream of or within response to bacterium [expression pattern: PMID 24205035]
- Mir10a acts causally upstream of or within cellular response to ethanol [direct assay: PMID 19091803]
- Mir10a acts causally upstream of or within cellular response to lipopolysaccharide [direct assay: PMID 18762567]
- Mir10a acts causally upstream of or within response to oxygen levels [direct assay: PMID 18723672]